# acyl-CoA:NADP+ trans-2-oxidoreductase
KEGG reaction R07162

[Equation]
Acyl-CoA + NADP+ <=> trans-2,3-Dehydroacyl-CoA + NADPH + H+

[Compounds]
* NADPH (C00005, C21H30N7O17P3)
* NADP+ (C00006, C21H29N7O17P3)
* Acyl-CoA (C00040, C22H35N7O17P3SR)
* H+ (C00080, H)
* trans-2,3-Dehydroacyl-CoA (C00658, C24H37N7O17P3SR)

[Substrate-product pairs]
* NADPH / NADP+ (RC00001)

[Pathways]
* Fatty acid elongation (map00062)

[Modules]
* Fatty acid elongation in mitochondria (M00085)

[Enzymes]
* trans-2-enoyl-CoA reductase (NADPH) (EC 1.3.1.38)

[Orthologs]
* mitochondrial enoyl-[acyl-carrier protein] reductase / trans-2-enoyl-CoA reductase (MECR, NRBF1, K07512): human MECR; budding yeast ETR1; Arabidopsis AT3G45770

[Cross-references]
* RHEA: 33766
